ZNF202 (zinc finger protein 202)
Homo sapiens, TRRUST v2

Content: regulatory links found by sentence-based text mining and checked by hand

Repressed targets (2):
- POMGNT1 (protein O-linked mannose N-acetylglucosaminyltransferase 1 (beta 1,2-)): PMID 22419172
- ABCA1 (ATP binding cassette subfamily A member 1): PMID 15922656

Targets, direction not stated (1):
- AMACR (alpha-methylacyl-CoA racemase): PMID 19148275
